MNXR136709: reaction in the MetaNetX namespace

Reaction: Aquacobalamin + (S)-2-hydroxypropylphosphonate = H(+) + Methylcobalamin + phosphonoacetaldehyde + H2O
Mass and charge balanced.
Compounds:
- Aquacobalamin (MNXM1106043; seedM:cpd00730), C62H89CoN13O15P, charge 0, SMILES CC1=C(C)C=C2C(=C1)N1C=[N+]2[C@H]2O[C@H](CO)[C@@H](OP(=O)([O-])O[C@H](C)CNC(=O)CC[C@@]3(C)C4=C(C)C5=C(CCC(N)=O)C(C)(C)C6=CC7=C(CCC(N)=O)[C@](C)(CC(N)=O)C8=C(C)C9=C(CCC(N)=O)[C@](C)(CC(N)=O)[C@]%10(C)[C@@H]([C@@H]3CC(N)=O)[NH+]4[Co-3]1(O)(N9%10)([NH+]65)[NH+]78)[C@H]2O
- (S)-2-hydroxypropylphosphonate (MNXM732953; chebi:62246), C3H8O4P, charge -1, SMILES C[C@H](O)CP(=O)([O-])O
- H(+) (MNXM1; mnx:PROTON), H, charge 1, SMILES [H+]
- Methylcobalamin (MNXM727391; seedM:cpd12878), C63H90CoN13O14P, charge -1, SMILES CC1=C(C)C=C2C(=C1)N1C=[N+]2[C@H]2O[C@H](CO)[C@@H](OP(=O)([O-])O[C@H](C)CNC(=O)CC[C@@]3(C)C4=C(C)C5=[N+]6C(=CC7=C(CCC(N)=O)[C@](C)(CC(N)=O)C8=C(C)C9=[N+]%10[C@@](C)([C@@H]([C@@H]3CC(N)=O)N4[Co-3]16%10(C)N78)[C@@](C)(CC(N)=O)[C@@H]9CCC(N)=O)C(C)(C)[C@@H]5CCC(N)=O)[C@H]2O
- phosphonoacetaldehyde (MNXM803; chebi:58383), C2H4O4P, charge -1, SMILES O=CCP(=O)([O-])O
- H2O (WATER; mnx:WATER), H2O, charge 0, SMILES [H]O[H]
EC numbers: 2.1.1.-

The same reaction in each source database:
- ModelSEED rxn11649: Aquacobalamin + 2-Hydroxypropylphosphonate = H2O + H+ + Phosphonoacetaldehyde + Methylcobalamin
